Enzyme: tryptophan 2,3-dioxygenase
EC 1.13.11.11
Class: Oxidoreductases > Acting on single donors with incorporation of molecular oxygen (oxygenases) > With incorporation of two atoms of oxygen
Systematic name: L-tryptophan:oxygen 2,3-oxidoreductase (ring-opening)
Also called: tryptophan pyrrolase (ambiguous); tryptophanase; tryptophan oxygenase; tryptamine 2,3-dioxygenase; tryptophan peroxidase; indoleamine 2,3-dioxygenase (ambiguous); indolamine 2,3-dioxygenase (ambiguous); L-tryptophan pyrrolase; TDO; L-tryptophan 2,3-dioxygenase; L-tryptophan:oxygen 2,3-oxidoreductase (decyclizing)

## Reaction
- L-tryptophan + O2 = N-formyl-L-kynurenine

## Reactions in KEGG
- L-Tryptophan + Oxygen <=> L-Formylkynurenine (R00678)

## Substrates
- L-tryptophan; O2

## Products
- N-formyl-L-kynurenine

## Pathways
- Tryptophan metabolism (map00380)
- Metabolic pathways (map01100)

## Comment
- A protohemoprotein. In mammals, the enzyme appears to be located only in the liver. This enzyme, together with EC 1.13.11.52, indoleamine 2,3-dioxygenase, catalyses the first and rate-limiting step in the kynurenine pathway, the major pathway of tryptophan metabolism [5]. The enzyme is specific for tryptophan as substrate, but is far more active with L-tryptophan than with D-tryptophan [2].

## Orthologs
- tryptophan 2,3-dioxygenase (TDO2, kynA, K00453): human TDO2

## History
- EC 1.13.11.11 created 1961 as EC 1.11.1.4, deleted 1964, reinstated 1965 as EC 1.13.1.12, transferred 1972 to EC 1.13.11.11, modified 1989, modified 2006

## References
- Uchida K et al. Magnetic and natural circular dichroism of L-tryptophan 2,3-dioxygenases and indoleamine 2,3-dioxygenase. I. Spectra of ferric and ferrous high spin forms. J Biol Chem 258:2519-25 (1983) PMID:6600455
- Ren S et al. Expression of rat liver tryptophan 2,3-dioxygenase in Escherichia coli: structural and functional characterization of the purified enzyme. Arch Biochem Biophys 333:96-102 (1996) PMID:8806758
- Leeds JM et al. Isotope effects and alternative substrate reactivities for tryptophan 2,3-dioxygenase. J Biol Chem 268:17781-6 (1993) PMID:8349662
- Dang Y et al. Comparative effects of oxygen on indoleamine 2,3-dioxygenase and tryptophan 2,3-dioxygenase of the kynurenine pathway. Free Radic Biol Med 28:615-24 (2000) PMID:10719243
- Littlejohn TK et al. Asp274 and his346 are essential for heme binding and catalytic function of human indoleamine 2,3-dioxygenase. J Biol Chem 278:29525-31 (2003) PMID:12766158
